4-O-{Poly[(2R)-glycerophospho]-(2R)-glycerophospho}-N-acetyl-beta-D-mannosaminyl-(1->4)-N-acetyl-alpha-D-glucosaminyl-diphospho-ditrans,octacis-undecaprenol
KEGG compound C22411

Properties:
Formula: C74H125N2O22P3(C3H7O5P)n

Reactions:
n CDP-glycerol + 4-O-[(2R)-1-Glycerophospho]-N-acetyl-beta-D-mannosaminyl-(1->4)-N-acetyl-alpha-D-glucosaminyl-diphospho-ditrans,octacis-undecaprenol <=> n CMP + 4-O-{Poly[(2R)-glycerophospho]-(2R)-glycerophospho}-N-acetyl-beta-D-mannosaminyl-(1->4)-N-acetyl-alpha-D-glucosaminyl-diphospho-ditrans,octacis-undecaprenol (R12806, EC 2.7.8.12)
n UDP-glucose + 4-O-{Poly[(2R)-glycerophospho]-(2R)-glycerophospho}-N-acetyl-beta-D-mannosaminyl-(1->4)-N-acetyl-alpha-D-glucosaminyl-diphospho-ditrans,octacis-undecaprenol <=> n UDP + 4-O-{Poly[(2R)-2-alpha-D-glucosyl-1-glycerophospho]-(2R)-glycerophospho}-N-acetyl-beta-D-mannosaminyl-(1->4)-N-acetyl-alpha-D-glucosaminyl-diphospho-ditrans,octacis-undecaprenol (R12807, EC 2.4.1.52)

Pathways:
Teichoic acid biosynthesis (map00552)

Comment:
Same as: G13166

Cross-references:
PubChem: 497619771
